A KEGG ortholog group

Reactions catalysed:
CTP + 1D-myo-Inositol 3-phosphate <=> Diphosphate + CDP-1L-myo-inositol (R09669)

Pathways:
Inositol phosphate metabolism (map00562)
Metabolic pathways (map01100)

Functional classification:
Enzymes > 2. Transferases > 2.7  Transferring phosphorus-containing groups > 2.7.7  Nucleotidyltransferases > 2.7.7.74  this ortholog

Name of this ortholog: 1L-myo-inositol 1-phosphate cytidylyltransferase
KEGG ortholog K07281
Symbol: ipct
EC: 2.7.7.74

Cross-references:
COG: COG1213

References:
Rodionov DA et al. Genomic identification and in vitro reconstitution of a complete biosynthetic pathway for the osmolyte di-myo-inositol-phosphate. Proc Natl Acad Sci U S A 104:4279-84 (2007) PMID:17360515
